SynGO synapse annotation of Prkar1b
GO-CAM causal activity model. Organism: Mus musculus.
Rationale: The authors use a transgenic mouse line that overexpresses a dominant negative form of PKA RI alpha to study the role of PKA in long-term plasticity (LTP) at the Schaffer collaterals of the hippocampus. It is found that the late phase of LTP (L-LTP) is abolished in this mouse line, strongly suggesting that PKA is required for L-LTP. It is well established that LTP at Schaffer collaterals is a postsynaptic process, requiring the recruitment of AMPA receptors. The exact mechanism of action for PKAs is not understood, but requires the phosphorylation of AMPA receptors (Man et. al). PKA RIB is also involved in LTD (Brandon et.al. 1995), a process that regulates synaptic transmission through endocytosis of receptors.. Experimental description: Transgenic Mice To reduce PKA activity selectively within the hippocampus and other forebrain regions, we have used the CaMKIIα promoter to express R(AB), an inhibitory form of the RIα subunit of PKA. After purification by CsC1 gradient centrifugation, the CaMKII-R(AB) transgene was purified away from vector sequences by digesting with BssHII. The 11.5 kb transgene was isolated by agarose gel electrophoresis and purified after electroelution using Elutip. Transgenic mice were generated by injecting the purified CaMKII-R(AB) transgene into pronuclei of BL6CBAF2/J zygotes ( Hogan et al. 1994). Founders were backcrossed to C57BL/6J mice. In some cases, because of breeding difficulties, mice from the R(AB)-2 transgenic line were crossed to B6CBAF1/J animals. Mice were maintained and bred under standard conditions, consistent with NIH guidelines and approved by the IACUC. For genotyping, tail DNA was prepared ( Laird et al. 1991) and analyzed by Southern blotting (Sambrook et al. 1989) using a transgene-specific probe.

Annotated activities:
1. activity of Prkar1b [field potential recording, knockout: PMID 9054501]
   part of: modulation of chemical synaptic transmission (occurs in Schaffer collateral - CA1 synapse) [PMID 9054501]

Gene products: Prkar1b